Ortholog: Straboviridae baseplate tail-tube junction protein Gp48
KEGG ortholog K26794
Symbol: gp48

Pathways
* Virion - Bacteriophages T4 and T7 (map03259)

Functional classification
* KEGG Orthology (KO) > Brite Hierarchies > Viral protein families > Viral proteins
* Viral proteins > dsDNA viruses (phages) > Escherichia phage

Cross-references
* TC: 1.K.1.1.1

References
* Miller ES et al. Bacteriophage T4 genome. Microbiol Mol Biol Rev 67:86-156, table of contents (2003) doi:10.1128/mmbr.67.1.86-156.2003
* Ishimoto LK et al. The structure of three bacteriophage T4 genes required for tail-tube assembly. Virology 164:81-90 (1988) PMID:3363870
